Reaction: 1-(11Z)-octadecenoyl,2-hexadecanoyl-sn-glycerol 3-phosphate (MNXM145696) + ADP (MNXM40333) = 1,2-Diacyl-sn-glycerol (1-(11Z)-octadecenoyl,2-hexadecanoyl, 18:1(11Z)/16:0) (MNXM147342) + ATP (MNXM3)
Not balanced or not checked.
Compounds:
- 1-(11Z)-octadecenoyl,2-hexadecanoyl-sn-glycerol 3-phosphate (MNXM145696; biggM:pa18111Z160)
- ADP (MNXM40333; chebi:456216), C10H12N5O10P2, charge -3, SMILES NC1=NC=NC2=C1N=CN2[C@@H]1O[C@H](COP(=O)([O-])OP(=O)([O-])[O-])[C@@H](O)[C@H]1O
- 1,2-Diacyl-sn-glycerol (1-(11Z)-octadecenoyl,2-hexadecanoyl, 18:1(11Z)/16:0) (MNXM147342; biggM:12dgr18111Z160)
- ATP (MNXM3; chebi:30616), C10H12N5O13P3, charge -4, SMILES NC1=NC=NC2=C1N=CN2[C@@H]1O[C@H](COP(=O)([O-])OP(=O)([O-])OP(=O)([O-])[O-])[C@@H](O)[C@H]1O

The same reaction in each source database:
- BiGG: ADP C10H12N5O10P2 + H+ + 1-(11Z)-octadecenoyl,2-hexadecanoyl-sn-glycerol 3-phosphate = 1,2-Diacyl-sn-glycerol (1-(11Z)-octadecenoyl,2-hexadecanoyl, 18:1(11Z)/16:0) + ATP C10H12N5O13P3
- ModelSEED: ATP + 1,2-Diacyl-sn-glycerol (1-(11Z)-octadecenoyl,2-hexadecanoyl, 18:1(11Z)/16:0) = ADP + H+ + 1-(11Z)-octadecenoyl,2-hexadecanoyl-sn-glycerol 3-phosphate

Names: Diacylglycerol kinase (18:1(11Z)/16:0); diacylglycerol kinase (18:1(11Z)/16:0); R_DAGK18111Z160h

Source identifiers: BiGG DAGK18111Z160h, ModelSEED rxn34883
MetaNetX MNXR97101
